# F-box protein 33
KEGG ortholog K10310
Symbol: FBXO33

Functional classification:
* KEGG Orthology (KO) > Brite Hierarchies > Protein families: genetic information processing > Ubiquitin system
* Ubiquitin system > Ubiquitin ligases (E3) > Multi subunit type E3 > SCF complex > Target recognizing subunit (F-box)

Genes in model organisms:
* Homo sapiens (human): FBXO33
* Mus musculus (house mouse): Fbxo33
* Drosophila melanogaster (fruit fly): CG4911
* Rattus norvegicus (rat): Fbxo33
* Danio rerio (zebrafish): fbxo33

References:
* Lutz M et al. Proteasomal degradation of the multifunctional regulator YB-1 is mediated by an F-Box protein induced during programmed cell death. FEBS Lett 580:3921-30 (2006) doi:10.1016/j.febslet.2006.06.023
